One subsystem of Human-GEM, a genome-scale metabolic model of Homo sapiens: 97 reactions and 56 genes.

- citrulline + H+ + Pi ⇌ carbamoyl-phosphate + ornithine in the mitochondria. Carbamoyl-phosphate:L-ornithine carbamoyltransferase (EC 2.1.3.3), encoded by OTC. PMID 12788037, 893420.
- AKG + ornithine ⇌ glutamate + L-glutamate 5-semialdehyde in the mitochondria. L-Ornithine:2-oxo-acid aminotransferase (EC 2.6.1.13), encoded by OAT. PMID 11465067, 3816496, 6819292.
- ATP + glutamate → ADP + glutamyl-5-phosphate in the mitochondria. ATP:L-glutamate 5-phosphotransferase (EC 2.7.2.11), encoded by ALDH18A1. PMID 10736367, 8761662.
- glutamyl-5-phosphate + H+ + NADPH → L-glutamate 5-semialdehyde + NADP+ + Pi in the mitochondria. L-glutamate-5-semialdehyde:NADP+ 5-oxidoreductase (phosphorylating) (EC 1.2.1.41), encoded by ALDH18A1. PMID 10736367, 8761662.
- H2O + L-glutamate 5-semialdehyde + NAD+ → glutamate + 2 H+ + NADH in the mitochondria. L-glutamate gamma-semialdehyde:NAD+ oxidoreductase (EC 1.2.1.88), encoded by ALDH4A1. PMID 1286669, 2211729.
- acetyl-CoA + glutamate → CoA + H+ + N-acetyl-L-glutamate in the mitochondria. acetyl-CoA:L-glutamate N-acetyltransferase (EC 2.3.1.1), encoded by NAGS.
- 1-pyrroline-5-carboxylate + H+ + H2O ⇌ L-glutamate 5-semialdehyde in the mitochondria. 1-pyrroline-5-carboxylate hydration (spontaneous), no gene assigned. PMID 1286669, 2211729, 8621661.
- arginine + H2O → ornithine + urea in the cytosol. L-Arginine amidinohydrolase (EC 3.5.3.1), encoded by ARG1. PMID 12055339, 3583682, 743206, 9144563.
- H+ + ornithine → CO2 + putrescine in the cytosol. L-ornithine carboxy-lyase (putrescine-forming) (EC 4.1.1.17), encoded by ODC1. PMID 10623504, 15670771, 6853503, 8608396.
- putrescine + S-adenosylmethioninamine → 5-methylthioadenosine + H+ + spermidine in the cytosol. S-adenosylmethioninamine:putrescine 3-aminopropyltransferase (EC 2.5.1.16), encoded by SRM. PMID 2730590, 3109311.
- 5-methylthioadenosine + Pi → adenine + methylthioribose-1p in the cytosol. S-methyl-5'-thioadenosine:phosphate S-methyl-5-thio-alpha-D-ribosyl-transferase (EC 2.4.2.28), encoded by MTAP. PMID 1903946, 415762, 5378381, 7732755.
- S-adenosylmethioninamine + spermidine → 5-methylthioadenosine + H+ + spermine in the cytosol. S-adenosylmethioninamine:spermidine 3-aminopropyltransferase (EC 2.5.1.16, 2.5.1.22), encoded by SMS or SRM. PMID 2730590, 3109311.
- CoA + H+ + N1-acetylspermine ⇌ acetyl-CoA + spermine in the cytosol. diamine N-acetyltransferase (N1-acetylspermine) (EC 2.3.1.57), encoded by SAT1 or SAT2. PMID 10978316.
- CoA + H+ + N1-acetylspermidine ⇌ acetyl-CoA + spermidine in the cytosol. diamine N-acetyltransferase (N1-acetylspermidine) (EC 2.3.1.57), encoded by SAT1 or SAT2. PMID 10978316.
- CoA + H+ + N8-acetylspermidine ⇌ acetyl-CoA + spermidine in the cytosol. N8-acetylspermidine to spermidine conversion, no gene assigned.
- CoA + H+ + N1,N12-diacetylspermine ⇌ acetyl-CoA + N1-acetylspermine in the cytosol. N1,N12-diacetylspermine to N1-acetylspermine conversion, no gene assigned.
- CoA + H+ + N1,N8-diacetylspermidine ⇌ acetyl-CoA + N1-acetylspermidine in the cytosol. N1,N8-diacetylspermidine to N1-acetylspermidine conversion, no gene assigned.
- acetyl-CoA + putrescine → CoA + H+ + N-acetylputrescine in the cytosol. acetyl-CoA:putrescine N-acetyltransferase (EC 2.3.1.57), encoded by SAT1 or SAT2.
- H2O + N-acetylputrescine + O2 → H+ + H2O2 + N4-acetylaminobutanal + NH3 in the cytosol. N-Acetylputrescine:oxygen oxidoreductase(deaminating)(flavin-containing) (EC 1.4.3.4), encoded by AOC1 or MAOB or AOC3 or AOC2 or MAOA.
- H2O + N4-acetylaminobutanal + NAD+ → 4-acetamidobutanoate + 2 H+ + NADH in the cytosol. N4-Acetylaminobutanal:NAD+ oxidoreductase (EC 1.2.1.3), encoded by ALDH3A2 or ALDH2 or ALDH1B1 or ALDH9A1 or ALDH7A1.
- H2O + N1-acetylspermidine + O2 → acetamidopropanal + H2O2 + putrescine in the cytosol. N1-acetylspermidine:oxygen oxidoreductase (3-acetamidopropanal-forming) (EC 1.5.3.13, 1.5.3.16), encoded by SMOX or PAOX. PMID 11454677, 9359869.
- H2O + O2 + putrescine → 4-aminobutanal + H+ + H2O2 + NH3 in the cytosol. Putrescine:oxygen oxidoreductase (deaminating) (EC 1.4.3.22), encoded by AOC1 or AOC2.
- H2O + N1-acetylspermine + O2 → acetamidopropanal + H2O2 + spermidine in the cytosol. N1-acetylspermine:oxygen oxidoreductase (3-acetamidopropanal-forming) (EC 1.5.3.13, 1.5.3.16), encoded by SMOX or PAOX. PMID 11454677, 9359869.
- H2O + O2 + spermidine → H+ + H2O2 + NH3 + spermidine monoaldehyde 1 in the cytosol. primary-amine oxidase (spermidine to spermidine monoaldehyde 1, O2) (EC 1.4.3.21, 1.4.3.22), encoded by AOC1 or AOC3 or AOC2. PMID 10047787, 7040832.
- H2O + O2 + spermidine monoaldehyde 1 → H+ + H2O2 + NH3 + spermidine dialdehyde in the cytosol. primary-amine oxidase (spermidine monoaldehyde 1, O2) (EC 1.4.3.21, 1.4.3.22), encoded by AOC1 or AOC3 or AOC2. PMID 7040832, 10047787.
- H2O + NAD+ + spermidine monoaldehyde 1 → 2 H+ + NADH + putreanine in the cytosol. fatty acyl-CoA reductase (spermidine monoaldehyde 1) (EC 1.2.1.-), encoded by FAR1. PMID 7040832, 10047787.
- H2O + O2 + spermidine → H+ + H2O2 + NH3 + spermidine monoaldehyde 2 in the cytosol. primary-amine oxidase (spermidine to spermidine monoaldehyde 2, O2) (EC 1.4.3.21, 1.4.3.22), encoded by AOC1 or AOC3 or AOC2. PMID 7040832, 10047787.
- H2O + O2 + spermidine monoaldehyde 2 → H+ + H2O2 + NH3 + spermidine dialdehyde in the cytosol. primary-amine oxidase (spermidine monoaldehyde 2, O2) (EC 1.4.3.21, 1.4.3.22), encoded by AOC1 or AOC3 or AOC2. PMID 10047787, 7040832.
- H2O + NAD+ + spermidine monoaldehyde 2 → 2 H+ + isoputreanine + NADH in the cytosol. spermidine monoaldehyde 2 oxidation (EC 1.2.1.-), encoded by ALDH8A1 or FAR1. PMID 7040832, 10047787.
- dehydrospermidine + H+ + NADH ⇌ NAD+ + spermidine in the cytosol. spermidine:NAD+ oxidoreductase (EC 2.5.1.46), encoded by DHPS. PMID 9188485.
- 1,3-diaminopropane + deoxyhypusine ⇌ lysine + spermidine in the cytosol. deoxyhypusine synthase (EC 2.5.1.46), encoded by DHPS. PMID 9188485.
- H2O + O2 + spermine → H+ + H2O2 + NH3 + spermine monoaldehyde in the cytosol. primary-amine oxidase (spermine, O2) (EC 1.4.3.21, 1.4.3.22), encoded by AOC1 or AOC3 or AOC2. PMID 7040832, 10047787.
- H2O + O2 + spermine monoaldehyde → H+ + H2O2 + NH3 + spermine dialdehyde in the cytosol. primary-amine oxidase (spermine monoaldehyde, O2) (EC 1.4.3.21, 1.4.3.22), encoded by AOC1 or AOC3 or AOC2. PMID 10047787, 7040832.
- 2 H+ + NADH + spermic acid 1 ⇌ H2O + NAD+ + spermine monoaldehyde in the cytosol. spermic acid 1 reduction (EC 1.2.1.-), encoded by ALDH8A1 or FAR1. PMID 10047787, 7040832.
- H2O + N-acetylornithine ⇌ acetate + ornithine in the cytosol. N2-Acetyl-L-ornithine amidohydrolase (EC 3.5.1.14), encoded by ACY1.
- 1-pyrroline-5-carboxylate + H+ + H2O ⇌ L-glutamate 5-semialdehyde in the cytosol. 1-pyrroline-5-carboxylate hydration (spontaneous), no gene assigned.
- arginine + H2O → citrulline + H+ + NH3 in the cytosol. L-Arginine iminohydrolase (EC 3.5.3.6), no gene assigned.
- 1-pyrroline-5-carboxylate + 2 H+ + NADPH → NADP+ + proline in the cytosol. L-Proline:NADP+ 5-oxidoreductase (EC 1.5.1.2), encoded by PYCR3 or PYCR2. PMID 12514185, 2722838, 3768405, 6250440.
- AKG + O2 + proline → CO2 + succinate + trans-4-hydroxy-L-proline in the cytosol. L-Proline,2-oxoglutarate:oxygen oxidoreductase (4-hydroxylating) (EC 1.14.11.2), encoded by P4HA2 or P4HA1 or P4HA3.
- NAD+ + trans-4-hydroxy-L-proline → 2 H+ + L-1-pyrroline-3-hydroxy-5-carboxylate + NADH in the cytosol. trans-4-Hydroxy-L-proline:NAD+ 5-oxidoreductase (EC 1.5.1.2), encoded by PYCR3 or PYCR2 or PYCR1. PMID 12514185, 3768405, 6250440, 675382.
- NADP+ + trans-4-hydroxy-L-proline → 2 H+ + L-1-pyrroline-3-hydroxy-5-carboxylate + NADPH in the cytosol. trans-4-Hydroxy-L-proline:NADP+ 5-oxidoreductase (EC 1.5.1.2), encoded by PYCR3 or PYCR2 or PYCR1. PMID 12514185, 3768405, 6250440, 675382.
- 1-pyrroline-5-carboxylate + 2 H+ + NADH → NAD+ + proline in the cytosol. L-Proline:NAD+ 5-oxidoreductase (EC 1.5.1.2), encoded by PYCR3 or PYCR2. PMID 12376638, 12514185, 16730026, 3768405, 6250440, 9003320.
- CO2 + H2O ⇌ H+ + HCO3- in the mitochondria. carbonate hydro-lyase (carbon-dioxide-forming) (EC 4.2.1.1), encoded by CA5B or CA5A.
- H+ + SAM → CO2 + S-adenosylmethioninamine in the cytosol. adenosylmethionine decarboxylase (SAM) (EC 4.1.1.50), encoded by AMD1. PMID 1764068.
- arginine + H+ + NADPH + O2 → H2O + N-(omega)-hydroxyarginine + NADP+ in the cytosol. L-arginine,NADPH:oxygen oxidoreductase (N-(omega)-hydroxyarginine-forming) (EC 1.14.13.39), encoded by NOS2 or NOS1 or NOS3. PMID 11125020, 7515853.
- 2 N-(omega)-hydroxyarginine + NADPH + 2 O2 → 2 citrulline + H+ + 2 H2O + NADP+ + 2 NO in the cytosol. N-(omega)-Hydroxyarginine,NADPH:oxygen oxidoreductase (nitric-oxide-forming) (EC 1.14.13.39), encoded by NOS2 or NOS1 or NOS3.
- arginine + H+ → agmatine + CO2 in the mitochondria. L-arginine carboxy-lyase (agmatine-forming) (EC 4.1.1.19), no gene assigned. PMID 10800966, 14738999.
- agmatine + H2O → putrescine + urea in the mitochondria. Agmatine amidinohydrolase (EC 3.5.3.11), encoded by AGMAT. PMID 11804860, 14648699.
- H+ + ornithine → CO2 + putrescine in the extracellular. L-ornithine carboxy-lyase (putrescine-forming) (EC 4.1.1.17), encoded by ODC1. PMID 10623504, 15670771, 6853503, 8608396.
- H2O + O2 + putrescine → 4-aminobutanal + H+ + H2O2 + NH3 in the extracellular. Putrescine:oxygen oxidoreductase (deaminating) (EC 1.4.3.10, 1.4.3.21, 1.4.3.22), encoded by AOC1 or AOC3 or AOC2. PMID 12072962, 15795708, 17006978, 6403048.
- creatine + H+ + SAH ⇌ guanidinoacetate + SAM in the cytosol. S-Adenosyl-L-methionine:guanidinoacetate N-methyltransferase (EC 2.1.1.2), encoded by GAMT. PMID 11165387, 12969151, 13192118, 15465786, 8547310.
- H2O + O2 + spermine → H+ + H2O2 + NH3 + spermine monoaldehyde in the extracellular. primary-amine oxidase (spermine, O2) (EC 1.4.3.21, 1.4.3.22), encoded by AOC1 or AOC3 or AOC2. PMID 7040832, 10047787.
- H2O + O2 + spermine monoaldehyde → H+ + H2O2 + NH3 + spermine dialdehyde in the extracellular. primary-amine oxidase (spermine monoaldehyde, O2) (EC 1.4.3.21, 1.4.3.22), encoded by AOC1 or AOC3 or AOC2. PMID 10047787, 7040832.
- H2O + O2 + spermidine → H+ + H2O2 + NH3 + spermidine monoaldehyde 1 in the extracellular. primary-amine oxidase (spermidine to spermidine monoaldehyde 1, O2) (EC 1.4.3.21, 1.4.3.22), encoded by AOC1 or AOC3 or AOC2. PMID 10047787, 7040832.
- H2O + O2 + spermidine monoaldehyde 1 → H+ + H2O2 + NH3 + spermidine dialdehyde in the extracellular. primary-amine oxidase (spermidine monoaldehyde 1, O2) (EC 1.4.3.21, 1.4.3.22), encoded by AOC1 or AOC3 or AOC2. PMID 7040832, 10047787.
- H2O + O2 + spermidine → H+ + H2O2 + NH3 + spermidine monoaldehyde 2 in the extracellular. primary-amine oxidase (spermidine to spermidine monoaldehyde 2, O2) (EC 1.4.3.21, 1.4.3.22), encoded by AOC1 or AOC3 or AOC2. PMID 7040832, 10047787.
- H2O + O2 + spermidine monoaldehyde 2 → H+ + H2O2 + NH3 + spermidine dialdehyde in the extracellular. primary-amine oxidase (spermidine monoaldehyde 2, O2) (EC 1.4.3.21, 1.4.3.22), encoded by AOC1 or AOC3 or AOC2. PMID 10047787, 7040832.
- 1-pyrroline + H2O ⇌ 4-aminobutanal in the mitochondria. 1-pyrroline to 4-aminobutanal conversion, no gene assigned. PMID 7040832, 10047787.
- 4-aminobutanal + H2O + NADP+ → 4-aminobutyrate + 2 H+ + NADPH in the mitochondria. 4-Aminobutyraldehyde:NAD+ oxidoreductase (EC 1.2.1.3), encoded by ALDH3A2 or ALDH2 or ALDH1B1 or ALDH9A1 or ALDH7A1. PMID 10467734, 11790142, 4817964, 8155713, 8645224, 8786138.
- CoA + H+ + N1,N12-diacetylspermine ⇌ acetyl-CoA + N1-acetylspermine in the peroxisome. N1,N12-diacetylspermine to N1-acetylspermine conversion, no gene assigned.
- CoA + H+ + N1-acetylspermine ⇌ acetyl-CoA + spermine in the peroxisome. diamine N-acetyltransferase (N1-acetylspermine) (EC 2.3.1.57), encoded by SAT1 or SAT2. PMID 10978316.
- CoA + H+ + N1-acetylspermidine ⇌ acetyl-CoA + spermidine in the peroxisome. diamine N-acetyltransferase (N1-acetylspermidine) (EC 2.3.1.57), encoded by SAT1 or SAT2. PMID 10978316.
- FAD + H2O + spermidine → FADH2 + H+ + NH3 + spermidine monoaldehyde 1 in the peroxisome. primary-amine oxidase (spermidine to spermidine monoaldehyde 1, FAD) (EC 1.4.3.21, 1.4.3.22), encoded by AOC1 or AOC3 or AOC2. PMID 10047787, 7040832.
- FAD + H2O + spermidine monoaldehyde 1 → FADH2 + H+ + NH3 + spermidine dialdehyde in the peroxisome. primary-amine oxidase (spermidine monoaldehyde 1, FAD) (EC 1.4.3.21, 1.4.3.22), encoded by AOC1 or AOC3 or AOC2. PMID 7040832, 10047787.
- FAD + H2O + spermidine → FADH2 + H+ + NH3 + spermidine monoaldehyde 2 in the peroxisome. primary-amine oxidase (spermidine to spermidine monoaldehyde 2, FAD) (EC 1.4.3.21, 1.4.3.22), encoded by AOC1 or AOC3 or AOC2. PMID 7040832, 10047787.
- FAD + H2O + spermidine monoaldehyde 2 → FADH2 + H+ + NH3 + spermidine dialdehyde in the peroxisome. primary-amine oxidase (spermidine monoaldehyde 2, FAD) (EC 1.4.3.21, 1.4.3.22), encoded by AOC1 or AOC3 or AOC2. PMID 10047787, 7040832.
- FAD + H2O + spermine → FADH2 + H+ + NH3 + spermine monoaldehyde in the peroxisome. primary-amine oxidase (spermine, FAD) (EC 1.4.3.21, 1.4.3.22), encoded by AOC1 or AOC3 or AOC2. PMID 7040832, 10047787.
- FAD + H2O + spermine monoaldehyde → FADH2 + H+ + NH3 + spermine dialdehyde in the peroxisome. primary-amine oxidase (spermine monoaldehyde, FAD) (EC 1.4.3.21, 1.4.3.22), encoded by AOC1 or AOC3 or AOC2. PMID 10047787, 7040832.
- FAD + H2O + N1-acetylspermine → acetamidopropanal + FADH2 + spermidine in the peroxisome. N1-acetylspermine:oxygen oxidoreductase (3-acetamidopropanal-forming) (EC 1.5.3.13, 1.5.3.16), encoded by SMOX or PAOX. PMID 11454677, 9359869.
- H2O + N1,N12-diacetylspermine + O2 → acetamidopropanal + H2O2 + N1-acetylspermidine in the cytosol. N(1)-acetylpolyamine oxidase (N1,N12-diacetylspermine, O2) (EC 1.5.3.13, 1.5.3.16), encoded by SMOX or PAOX. PMID 11454677, 9359869.
- FAD + H2O + N1,N12-diacetylspermine → acetamidopropanal + FADH2 + N1-acetylspermidine in the peroxisome. N(1)-acetylpolyamine oxidase (N1,N12-diacetylspermine, FAD) (EC 1.5.3.13, 1.5.3.16), encoded by SMOX or PAOX. PMID 11454677, 9359869.
- FAD + H2O + N1-acetylspermidine → acetamidopropanal + FADH2 + putrescine in the peroxisome. N1-acetylspermidine:oxygen oxidoreductase (3-acetamidopropanal-forming) (EC 1.5.3.13, 1.5.3.16), encoded by SMOX or PAOX. PMID 11454677, 9359869.
- 1,3-diaminopropane + 1-pyrroline ⇌ dehydrospermidine in the cytosol. deoxyhypusine synthase (1-pyrroline) (EC 2.5.1.46), encoded by DHPS. PMID 9188485.
- arginine + H2O → ornithine + urea in the mitochondria. L-Arginine amidinohydrolase (EC 3.5.3.1), encoded by ARG2.
- ADP + creatine-phosphate + H+ ⇌ ATP + creatine in the mitochondria. creatine kinase (creatine-phosphate) (EC 2.7.3.2), encoded by CKM or CKMT2 or CKB or CKMT1A or CKMT1B.
- creatine-phosphate → creatinine + Pi in the cytosol. creatine-phosphate to creatinine conversion, no gene assigned.
- FAD + sarcosine + THF → 5,10-methylene-THF + FADH2 + glycine in the mitochondria. sarcosine dehydrogenase (sarcosine) (EC 1.5.8.3), encoded by SARDH.
- D-proline + O2 → 1-pyrroline-2-carboxylate + H+ + H2O2 in the cytosol. D-Proline:oxygen oxidoreductase (EC 1.4.3.3), encoded by DAO.
- 2,3-diketo-5-methylthiopentyl-1-phosphate + H2O + O2 → 4-methylthio-2-oxobutanoic acid + formate + 2 H+ + Pi in the cytosol. 2, 3-Diketo-5-Methylthio-1-Phosphopentane Degradation Reaction, no gene assigned. PMID 2543672.
- D-proline + FAD → 1-pyrroline-2-carboxylate + FADH2 + H+ in the peroxisome. D-Proline Oxidase, Perixosomal (EC 1.4.3.3), encoded by DAO. PMID 16141519.
- H2O + N4-acetylaminobutanal + NAD+ → 4-acetamidobutanoate + 2 H+ + NADH in the mitochondria. N4-Acetylaminobutanal:NAD+ Oxidoreductase, Mitochondrial (EC 1.2.1.3), encoded by ALDH2 or ALDH1B1 or ALDH4A1.
- AKG + O2 + proline → CO2 + succinate + trans-4-hydroxy-L-proline in the endoplasmic reticulum. prolyl 4-hydroxylase (proline) (EC 1.14.11.2), encoded by (P4HA1 and P4HB) or (P4HA2 and P4HB). PMID 12714038, 2543975, 3034602.
- AKG + L-erythro-4-hydroxyglutamate → 4-hydroxy-2-oxoglutarate + glutamate in the cytosol. L-Erythro-4-Hydroxyglutamate:2-Oxoglutarate Aminotransferase (EC 2.6.1.1), encoded by GOT1. PMID 13948827.
- 1-pyrroline-5-carboxylate + 2 H+ + NADH → NAD+ + proline in the mitochondria. L-Proline:NAD+ 5-oxidoreductase (EC 1.5.1.2), encoded by PYCR2 or PYCR1.
- AKG + O2 + proline → CO2 + succinate + trans-4-hydroxy-L-proline in the mitochondria. L-Proline,2-oxoglutarate:oxygen oxidoreductase (4-hydroxylating) (EC 1.14.11.2), encoded by P4HA2 or P4HA1 or P4HA3.
- NAD+ + trans-4-hydroxy-L-proline → 2 H+ + L-1-pyrroline-3-hydroxy-5-carboxylate + NADH in the mitochondria. trans-4-Hydroxy-L-proline:NAD+ 5-oxidoreductase (EC 1.5.1.2), encoded by PYCR3 or PYCR2 or PYCR1. PMID 12514185, 3768405, 6250440, 675382.
- 2 H2O + L-1-pyrroline-3-hydroxy-5-carboxylate + NAD+ → H+ + L-erythro-4-hydroxyglutamate + NADH in the mitochondria. L-1-pyrroline-3-hydroxy-5-carboxylate:NAD+ oxidoreductase (EC 1.2.1.88), encoded by ALDH4A1. PMID 1286669, 15535970, 2211729.
- AKG + L-erythro-4-hydroxyglutamate → 4-hydroxy-2-oxoglutarate + glutamate in the mitochondria. L-erythro-4-hydroxyglutamate:2-oxoglutarate aminotransferase (EC 2.6.1.1, 2.6.1.23), encoded by GOT1 or GOT2.
- 4-hydroxy-2-oxoglutarate → glyoxalate + pyruvate in the mitochondria. 4-hydroxy-2-oxoglutarate glyoxylate-lyase (pyruvate-forming) (EC 4.1.3.16), encoded by HOGA1.
- L-erythro-4-hydroxyglutamate + OAA → 4-hydroxy-2-oxoglutarate + aspartate in the mitochondria. D-aspartate:2-oxoglutarate aminotransferase (EC 2.6.1.21), encoded by GOT2.
- 2 H2O + L-1-pyrroline-3-hydroxy-5-carboxylate + NADP+ → H+ + L-erythro-4-hydroxyglutamate + NADPH in the mitochondria. L-1-pyrroline-3-hydroxy-5-carboxylate:NADP+ oxidoreductase (EC 1.2.1.88), encoded by ALDH4A1. PMID 1286669, 2211729.
- H+ + H2O + L-1-pyrroline-3-hydroxy-5-carboxylate ⇌ L-4-hydroxyglutamate semialdehyde in the mitochondria. L-1-pyrroline-3-hydroxy-5-carboxylate hydration (spontaneous), no gene assigned.
- H2O + L-4-hydroxyglutamate semialdehyde + NAD+ → 2 H+ + L-erythro-4-hydroxyglutamate + NADH in the mitochondria. L-erythro-4-Hydroxyglutamate:NAD+ oxidoreductase (EC 1.2.1.88), encoded by ALDH4A1.
- NADP+ + trans-4-hydroxy-L-proline → 2 H+ + L-1-pyrroline-3-hydroxy-5-carboxylate + NADPH in the mitochondria. trans-4-Hydroxy-L-proline:NADP+ 5-oxidoreductase (EC 1.5.1.2), encoded by PYCR3 or PYCR2 or PYCR1. PMID 12514185, 3768405, 6250440, 675382.
- trans-4-hydroxy-L-proline + ubiquinone → H+ + L-1-pyrroline-3-hydroxy-5-carboxylate + ubiquinol in the mitochondria. trans-4-Hydroxy-L-proline:ubiquinone oxidoreductase (EC 1.5.5.3), encoded by PRODH2. PMID 25697095.
- proline + ubiquinone → 1-pyrroline-5-carboxylate + H+ + ubiquinol in the mitochondria. L-proline:ubiquinone oxidoreductase (EC 1.5.5.2), encoded by PRODH. PMID 18506409, 28990412. PRODH2 is not included: it oxidises hydroxyproline with a 12-fold higher kcat/Km than proline (PMID:25697095), and its loss causes hyperhydroxyprolinemia, not hyperprolinemia.
- 1-pyrroline-5-carboxylate + 2 H+ + NADPH → NADP+ + proline in the mitochondria. L-Proline:NADP+ 5-oxidoreductase (EC 1.5.1.2), encoded by PYCR2 or PYCR1.

Genes: ALDH4A1, OAT, OTC, ARG1, PYCR3, PYCR2, PYCR1, ALDH18A1, CA5B, CA5A, NOS2, NOS1, NOS3, AMD1, SRM, SMS, ODC1, AOC1, AOC3, AOC2, AGMAT, GAMT, ALDH3A2, ALDH2, ALDH1B1, ALDH9A1, ALDH7A1, P4HA2, P4HA1, P4HA3, GOT1, GOT2, HOGA1, MTAP, SAT1, SAT2, FAR1, ALDH8A1, SMOX, PAOX, DHPS, NAGS, ACY1, ARG2, CKM, CKMT2, CKB, CKMT1A, CKMT1B, SARDH, MAOB, MAOA, DAO, PRODH, P4HB, PRODH2

Subsystem: Arginine and proline metabolism